Atp6v1g2 (MGI:MGI:1913487)
Organism: Mus musculus
Type: Gene Ontology causal activity model

Annotated activities:
- Atp6v1g2 has protein binding; input Atp6v0c [physical interaction: PMID 12133826]
- Atp6v1g2 has proton-transporting ATPase activity, rotational mechanism [direct assay: PMID 12527205]
Other statements:
- Atp6v1g2 (located in synaptic vesicle membrane) [direct assay: PMID 12133826]
- Atp6v1g2 (part of vacuolar proton-transporting V-type ATPase complex) [physical interaction: PMID 12133826]